Pyrroloquinoline quinone biosynthesis in Acinetobacter baumannii (strain AB307-0294)

Class: Cofactor biosynthesis

Member: Pyrroloquinoline-quinone synthase, gene pqqC (ABBFA_001733), UniProt B7H2Y2, EC 1.3.3.11
  6-(2-amino-2-carboxyethyl)-7,8-dioxo-1,2,3,4,7,8-hexahydroquinoline-2,4-dicarboxylate + 3 O2 = pyrroloquinoline quinone + 2 H2O2 + 2 H2O + H(+) [RHEA:10692]
  Evidence for the pathway: by sequence model
Member: PqqA binding protein, gene pqqD (ABBFA_001732), UniProt B7H2Y1
  Function: Functions as a PqqA binding protein and presents PqqA to PqqE, in the pyrroloquinoline quinone (PQQ) biosynthetic pathway.
  Evidence for the pathway: by sequence model
Member: PqqA peptide cyclase, gene pqqE (ABBFA_001731), UniProt B7H2Y0, EC 1.21.98.4
  [PQQ precursor protein] + S-adenosyl-L-methionine = E-Y cross-linked-[PQQ precursor protein] + 5'-deoxyadenosine + L-methionine + H(+) [RHEA:56836]
  Cofactors: [4Fe-4S] cluster
  Evidence for the pathway: by sequence model
